SNX6 (Homo sapiens): relations recorded in Comparative Toxicogenomics Database
This database curates links between chemicals and genes. Its gene-to-gene pairs are inferred by rule, often only because both genes are linked to the same chemical, so the cited papers may not show a direct effect.

SNX6 has its state changed by OGA.
SNX6 is affected by 4,4'-sulfonyldiphenol [PMID 34186270]; Enterolactone [PMID 19167446]; Gold [PMID 25523186]; Salinomycin [PMID 19682730]; Vitamin E [PMID 19244175]; aristolochic acid A [PMID 33212167]; atrazine [PMID 22378314]; benzo[a]pyrene [PMID 27901495]; bisphenol A [PMID 31675489, 37567409]; clozapine [PMID 34122009]; copper(II) sulfate [PMID 19549813]; coumestrol [PMID 19167446]; cyclosporin A [PMID 21163907, 27989131]; dicrotophos [PMID 28302478]; enzyme inhibitor [PMID 23301498]; ivermectin [PMID 32959892]; ozone [PMID 35430440]; sunitinib [PMID 31533062]; uranium atom [PMID 15672453]; valproic acid [PMID 23179753, 27188386].